# Arrb2-Akt-Src complex, insulin induced
Organism: Mus musculus
Source: CORUM 5.0

Subunits:
1. Akt1
2. Arrb2
3. Src